MT-ND2: pathway-derived functional interactions
Reactome functional interaction network. Organism: Homo sapiens.

MT-ND2 is acted on by [activation] COQ10A, COQ10B, DMAC1, DMAC2, FOXRED1, SFXN4.
MT-ND2 is functionally linked, without direction, to [same complex, shared input] ACAD9, ECSIT, MT-ND1, MT-ND3, MT-ND4, MT-ND5, MT-ND6, NDUFA1, NDUFA10, NDUFA11, NDUFA12, NDUFA13, NDUFA2, NDUFA3, NDUFA5, NDUFA6, NDUFA7, NDUFA8, NDUFA9, NDUFAB1, NDUFAF1, NDUFAF2, NDUFAF3, NDUFAF4, NDUFAF5, NDUFAF6, NDUFAF7, NDUFB1, NDUFB10, NDUFB11, NDUFB2, NDUFB3, NDUFB4, NDUFB5, NDUFB6, NDUFB7, NDUFB8, NDUFB9, NDUFC1, NDUFC2, NDUFS1, NDUFS2, NDUFS3, NDUFS4, NDUFS5, NDUFS6, NDUFS7, NDUFS8, NDUFV1, NDUFV2, NDUFV3, TIMMDC1, TMEM126B, TMEM186, YME1L1.
MT-ND2 is functionally linked, without direction, to [same complex] COA1.